# The Dense Granule Protein 6 (GRA6) Family (TC 9.B.11)

Transporter Classification Database family. Class 9: Incompletely Characterized Transport Systems; subclass 9.B: Putative transport proteins.

Gra6 of Toxoplasma gondii, also called protein p33, antigen P32 and TG24, has 230aas and two TMSs. It is post-translationally sorted to the parasite-containing vacuole, driven by its N-terminal domain as detailed by Gendrin et al. (2010). How eukaryotic pathogens export and sort membrane-bound proteins destined for host-cell compartments is poorly understood. The dense granules of the intracellular protozoan Toxoplasma gondii constitute an unusual secretory pathway that allows soluble export of the GRA proteins which become membrane-associated within the parasite replicative vacuole. This process relies on both the segregation of the proteins routed to the dense granules from those destined to the parasite plasma membrane and on the sorting of the secreted GRA proteins to their proper final membranous system. Gendrin et al. (2010) provided evidence that the soluble trafficking of GRA6 to the dense granules relies on the N-terminal domain of the protein, which is sufficient to prevent GRA6 targeting to the parasite plasma membrane. They also showed that the GRA6 N-terminal domain, possibly by interacting with negatively charged lipids, is fundamental for proper GRA6 association with the vacuolar membranous network of nanotubes. These results support an emerging model: sorting of transmembrane GRA proteins to the host cell vacuole is mainly driven by the dual role of their N-terminal hydrophilic domain and is compartmentally regulated.